A drug group

## Class
* Neuropsychiatric agent

Name of this drug group: Racetam derivative, nootropic
KEGG drug group DG01969

## Members
* D01914  Piracetam (JAN/USAN/INN)  <JP>
* D07346  Oxiracetam (INN)
* D01883  Aniracetam (JAN/USAN/INN)
* Pramiracetam
* D08405  Pramiracetam (INN)
* D05592  Pramiracetam hydrochloride (USAN)
* D05593  Pramiracetam sulfate (USAN)
* D09830  Fasoracetam hydrate (JAN)
* D13077  Plosaracetam (USAN/INN)
